Organism: Ralstonia sp

Member: 3,6-dihydroxypyridine-2,5-dione hydrolase, gene dhpJ, UniProt L7VFM4, EC 3.5.99.-
  Function: Hydrolase involved in the degradation of 3,5,6-trichloro-2-pyridinol (TCP), a widespread pollutant and the main degradation product of some herbicides and insecticides such as chlorpyrifos (PubMed:24056464). It catalyzes the hydrolysis of 3,6-dihydroxypyridine-2,5-dione (DHPD) to 5-amino-2,4,5-trioxopentanoic acid (ATOPA) (PubMed:24056464).
  Evidence for the pathway: curator inference
Member: 3,5,6-trichloropyridin-2-ol monooxygenase, gene tcpA, UniProt L7VFL7, EC 1.14.14.172
  3,5,6-trichloropyridin-2-ol + FADH2 + O2 => 3,6-dichloropyridine-2,5-dione + FAD + chloride + H2O + 2 H(+) [RHEA:22264] PMID:24056464
  3,6-dichloropyridine-2,5-diol + FADH2 + O2 => 6-chloro-3-hydroxypyridine-2,5-dione + FAD + chloride + H2O + 2 H(+) [RHEA:63404] PMID:24056464
  6-chloropyridine-2,3,5-triol + FADH2 + O2 => 3,6-dihydroxypyridine-2,5-dione + FAD + chloride + H2O + 3 H(+) [RHEA:63408] PMID:24056464
  Evidence for the pathway: curator inference

Pathway: Xenobiotic degradation in Ralstonia sp.
